Thomas2014 - The effect of aspirin resistance on platelet metabolism (constraint-based modelling) (BioModels MODEL1401290000): Nucleotides
Organism: an unnamed organism
38 reactions and 62 genes.

1. adenylate kinase, EC 2.7.4.3
   AMP cytosol + ATP cytosol <=> 2 ADP cytosol  (cytosol)
   Genes: 203

2. adenylate kinase, mitochondrial, EC 2.7.4.3
   ATP mitochondria + AMP mitochondria <=> 2 ADP mitochondria  (mitochondrion)
   Genes: 204

3. adentylate kinase (GTP), EC 2.7.4.10, 2.7.4.4
   GTP mitochondria + AMP mitochondria <=> ADP mitochondria + GDP mitochondria  (mitochondrion)
   Genes: 50808

4. adenylate cyclase, EC 4.6.1.1
   ATP cytosol => Diphosphate cytosol + cAMP cytosol  (cytosol)
   Genes: 112 or 109 or 111

5. 3',5'-cyclic-nucleotide phosphodiesterase, EC 3.1.4.17, 3.1.4.53
   cAMP cytosol + H2O cytosol => AMP cytosol + H+ cytosol  (cytosol)
   Genes: 5144 or 5139

6. Adenosine monophosphate deaminase, EC 3.5.4.17, 3.5.4.6
   H2O cytosol + AMP cytosol + H+ cytosol => IMP cytosol + Ammonium cytosol  (cytosol)
   Genes: 271

7. adenylosuccinate synthase, EC 6.3.4.4
   IMP cytosol + L-Aspartate cytosol + GTP cytosol => Phosphate cytosol + 2 H+ cytosol + GDP cytosol + N6-(1,2-Dicarboxyethyl)-AMP cytosol  (cytosol)
   Genes: 122622

8. adenylosuccinate lyase
   N6-(1,2-Dicarboxyethyl)-AMP cytosol => AMP cytosol + Fumarate cytosol  (cytosol)
   Genes: 158

9. Deoxyadenosine deaminase, EC 3.5.4.4
   H2O cytosol + Deoxyadenosine cytosol + H+ cytosol => Deoxyinosine cytosol + Ammonium cytosol  (cytosol)
   Genes: 100

10. GMP reductase, EC 1.7.1.7
   2 H+ cytosol + Nicotinamide adenine dinucleotide phosphate - reduced cytosol + GMP cytosol => IMP cytosol + Nicotinamide adenine dinucleotide phosphate cytosol + Ammonium cytosol  (cytosol)
   Genes: 51292 or 2766

11. IMP dehydrogenase, EC 1.1.1.205
   IMP cytosol + Nicotinamide adenine dinucleotide cytosol + H2O cytosol => Xanthosine 5'-phosphate cytosol + H+ cytosol + Nicotinamide adenine dinucleotide - reduced cytosol  (cytosol)
   Genes: 3614 or 3615

12. sulfate adenylyltransferase, EC 2.7.7.4
   H+ cytosol + Sulfate cytosol + ATP cytosol => Diphosphate cytosol + Adenosine 5'-phosphosulfate cytosol  (cytosol)
   Genes: 9060 or 9061

13. adenylyl-sulfate kinase, EC 2.7.1.25
   ATP cytosol + Adenosine 5'-phosphosulfate cytosol => 3'-Phosphoadenylyl sulfate cytosol + H+ cytosol + ADP cytosol  (cytosol)
   Genes: 9060 or 9061

14. 5'-nucleotidase (XMP), EC 3.1.3.5
   H2O cytosol + Xanthosine 5'-phosphate cytosol => Phosphate cytosol + Xanthosine cytosol  (cytosol)
   Genes: 22978

15. purine-nucleoside phosphorylase (Adenosine), EC 2.4.2.1
   Phosphate cytosol + Adenosine cytosol <=> Adenine cytosol + alpha-D-Ribose 1-phosphate cytosol  (cytosol)
   Genes: 4860

16. purine-nucleoside phosphorylase (Xanthosine), EC 2.4.2.-, 2.4.2.1
   Xanthosine cytosol + Phosphate cytosol <=> Xanthine cytosol + alpha-D-Ribose 1-phosphate cytosol  (cytosol)
   Genes: 4860

17. adenosine kinase, EC 2.7.1.20, 2.7.1.74
   Adenosine cytosol + ATP cytosol => AMP cytosol + ADP cytosol + H+ cytosol  (cytosol)
   Genes: 132

18. ADPribose diphosphatase, EC 3.6.1.13
   ADPribose cytosol + H2O cytosol => 2 H+ cytosol + AMP cytosol + alpha-D-Ribose 5-phosphate cytosol  (cytosol)
   Genes: 11164

19. ATP diphosphohydrolase, EC 3.1.3, 3.1.3.2, 3.6.1.15
   ADP extracellular + H2O extracellular => AMP extracellular + Phosphate extracellular + H+ extracellular  (extracellular space)
   Genes: 953 or 954 or 955 or 956 or 957

20. Adenosine deaminase, extracellular, EC 3.5.4.4
   Adenosine extracellular + H+ extracellular + H2O extracellular => Inosine extracellular + Ammonium extracellular  (extracellular space)
   Genes: 100

21. 3',5'-bisphosphate nucleotidase, EC 3.1.3.7, 3.1.3.97
   H2O cytosol + Adenosine 3',5'-bisphosphate cytosol => Phosphate cytosol + AMP cytosol  (cytosol)
   Genes: 10380

22. cytidylate kinase (CMP), EC 2.7.4.14, 2.7.4.25
   ATP cytosol + CMP cytosol <=> CDP cytosol + ADP cytosol  (cytosol)
   Genes: 51727

23. cytidylate kinase (CMP,CTP)
   CTP cytosol + CMP cytosol <=> 2 CDP cytosol  (cytosol)
   Genes: 51727

24. cytidylate kinase (CMP,UTP)
   CMP cytosol + UTP cytosol <=> CDP cytosol + UDP cytosol  (cytosol)
   Genes: 51727

25. nucleoside-diphosphate kinase (ATP:CDP), EC 2.7.4.6
   CDP cytosol + ATP cytosol <=> ADP cytosol + CTP cytosol  (cytosol)
   Genes: (4831 and 4830) or 4832 or 10201 or 29922

26. UMP kinase (CTP)
   UMP cytosol + CTP cytosol <=> CDP cytosol + UDP cytosol  (cytosol)
   Genes: 51727

27. nucleoside-diphosphate kinase (ATP:UDP), EC 2.7.4.6
   ATP cytosol + UDP cytosol <=> ADP cytosol + UTP cytosol  (cytosol)
   Genes: (4831 and 4830) or 4832 or 10201 or 29922

28. UMP kinase (UTP)
   UMP cytosol + UTP cytosol <=> 2 UDP cytosol  (cytosol)
   Genes: 51727

29. UMP kinase, EC 2.7.4.14, 2.7.4.22, 2.7.4.4
   ATP cytosol + UMP cytosol <=> ADP cytosol + UDP cytosol  (cytosol)
   Genes: 51727

30. UMP kinase (GTP)
   GTP cytosol + UMP cytosol <=> GDP cytosol + UDP cytosol  (cytosol)
   Genes: 51727

31. guanylate cyclase, EC 4.6.1.1, 4.6.1.2
   GTP cytosol => 3',5'-Cyclic GMP cytosol + Diphosphate cytosol  (cytosol)
   Genes: (2977 and 2983) or (2982 and 2974) or (2977 and 2974) or (2982 and 2983) or 2984 or 2986 or 4881 or 4882 or 3000

32. 3',5'-cyclic-nucleotide phosphodiesterase, EC 3.1.4.17, 3.1.4.35
   3',5'-Cyclic GMP cytosol + H2O cytosol => GMP cytosol + H+ cytosol  (cytosol)
   Genes: (5145 and 5146 and 5147 and 5158 and 5148) or (5145 and 5158 and 5149) or 5152 or 5153 or 5148 or 8654 or 5136 or 5137 or 5138 or 5139 or 5140 or 5146 or 5147 or 50940 or 10846

33. guanylate kinase (GMP:ATP), EC 2.7.4.8
   GMP cytosol + ATP cytosol <=> GDP cytosol + ADP cytosol  (cytosol)
   Genes: 2987

34. nucleoside-diphosphatase (GDP), extracellular, EC 3.6.1.42, 3.6.1.5, 3.6.1.6
   GDP extracellular + H2O extracellular => Phosphate extracellular + H+ extracellular + GMP extracellular  (extracellular space)
   Genes: 124583

35. 5'-nucleotidase (GMP), extracellular, EC 3.1.3.5
   H2O extracellular + GMP extracellular => Phosphate extracellular + Guanosine extracellular  (extracellular space)
   Genes: 4907

36. nucleoside-diphosphate kinase (ATP:GDP), EC 2.7.4.6
   GDP cytosol + ATP cytosol <=> ADP cytosol + GTP cytosol  (cytosol)
   Genes: (4831 and 4830) or 4832 or 10201 or 29922

37. nucleoside-diphosphate kinase (ATP:GDP), mitochondrial, EC 2.7.4.6
   ATP mitochondria + GDP mitochondria <=> ADP mitochondria + GTP mitochondria  (mitochondrion)
   Genes: 4833

38. 5'-nucleotidase (AMP), extracellular, EC 3.1.3.5
   AMP extracellular + H2O extracellular => Phosphate extracellular + Adenosine extracellular  (extracellular space)
   Genes: 4907